Caption: C/EBPβ mediates the expression of APOE4, leading to the accumulation of lipid droplets and Aβ. The transcription factor C/EBPβ binds and interacts with the C/EBP‐binding motifs within the APOE promoter −305 to +93 fragment, acting as a specific transcription factor for APOE and promoting its gene transcription. ApoE4 can influence lipid transport through an Aβ‐independent pathway, leading to mitochondrial damage and increased reactive oxygen species. Additionally, it can enhance Aβ production through an Aβ‐dependent pathway, concurrently amplifying neuroinflammatory responses. Conversely, ApoE4 strongly activates C/EBPβ, subsequently enhancing δ‐secretase cleavage of the increased APP.
Paper: C/EBPβ: A transcription factor associated with the irreversible progression of Alzheimer's disease. Qing Yao, et al. CNS Neurosci Ther. 2024 Apr;30(4):e14721. PMC11033503, F3
Pathway figure: C/EBPB: A transcription factor associated with the irreversible progression of Alzheimer's disease
